Kinetic measurements of one enzymatic reaction
Pyrococcus furiosus: alcohol dehydrogenase (EC 1.1.1.1), adhA (O73949). Source: Genetic and biochemical characterization of a short-chain alcohol dehydrogenase from the hyperthermophilic archaeon Pyrococcus furiosus (PMID 11358525).
  forward direction

Reaction: NADP+ + t-Butanol <-> Unknown + H+ + NADPH (SABIO-RK)
MetaNetX Reaction: MNXR130247